Type: protein
Organism: Homo sapiens

Curated causal relations that act on it:
1. calcium(2+) (small molecule) up-regulates the activity of [this protein] by chemical activation.
  Evidence (PMID 22535893; Homo sapiens): Cadherins are Ca(2+)-dependent cell-cell adhesion molecules that play critical roles in animal morphogenesis.

Regulated entity: CDH16
Identifier: O75309
Protein name: Cadherin-16